7 reactions in ModelSEED biochemistry, ordered through shared intermediates.

1. H2O + O2 + Serotonin => NH3 + H2O2 + 5-Hydroxyindoleacetaldehyde
  5-Hydroxytryptamine:oxygen oxidoreductase(deaminating)(flavin-containing), rxn02081; EC 1.4.3.4
2. H2O + NAD + 5-Hydroxyindoleacetaldehyde => NADH + 2 H+ + 5-Hydroxyindoleacetate
  5-Hydroxyindoleacetaldehyde:NAD+ oxidoreductase, rxn03354; EC 1.2.1.3; dG'0 -8.6 +/- 0.4 kcal/mol (eQuilibrator)
3. Adenosine 3-5-bisphosphate + H+ + 1H-indol-5-ol, 3-(2-aminoethyl)-, hydrogen sulfate (ester) => 3-phosphoadenylylsulfate + Serotonin
  serotonin sulfotransferase, rxn21113; EC 2.8.2.1
4. 3-phosphoadenylylsulfate + 1H-indole-3-ethanol, 5-hydroxy- <=> Adenosine 3-5-bisphosphate + H+ + 5-hydroxytryptophol sulfate
  5-hydroxytryptophol sulfotransferase, rxn21118; EC 2.8.2.1
5. L-Cysteine + 5-Hydroxyindoleacetaldehyde => H2O + 5-hydroxyindole thiazolidine carboxylate
  RXN-10779.c, rxn21115
6. NADH + H+ + 5-Hydroxyindoleacetaldehyde <=> NAD + 1H-indole-3-ethanol, 5-hydroxy-
  5-hydroxyindole acetaldehyde reductase, rxn21117; EC 1.1.1.1; dG'0 -6.9 +/- 0.3 kcal/mol (eQuilibrator)
7. UDPglucuronate + 1H-indole-3-ethanol, 5-hydroxy- => UDP + H+ + 5-hydroxytryptophol glucuronide
  5-hydroxytryptophol UDP-glucuronosyltransferase, rxn21120; EC 2.4.1.17; dG'0 -17.6 +/- 0.5 kcal/mol (eQuilibrator)

These steps belong to the MetaCyc pathway serotonin degradation.
Classes: Hormone Degradation; Degradation/Utilization/Assimilation